# Sugar transporter STL1 (STL1, YDR536W, UniProt P39932)

Organism: Saccharomyces cerevisiae S288C
Location: Membrane; Multi-pass membrane protein
General function: Involved in transmembrane transporter activity

## Metabolites
D-Galactose; Glycerol; D-Glucose; hydron

## Gene Ontology
Component: membrane; membrane part; intrinsic to membrane; integral to membrane; cell part
Function: transporter activity; transmembrane transporter activity; substrate-specific transmembrane transporter activity
Process: transmembrane transport; establishment of localization; transport

## References
PMID 8076821, PMID 9169867, PMID 16847258